RHEA:37703: 1-hexadecanoyl-sn-glycero-3-phosphocholine + acetyl-CoA = 1-hexadecanoyl-2-acetyl-sn-glycero-3-phosphocholine + CoA

Left side:
- 1-hexadecanoyl-sn-glycero-3-phosphocholine: CHEBI:72998; formula C24H50NO7P, charge 0; SMILES CCCCCCCCCCCCCCCC(=O)OC[C@@H](O)COP(=O)([O-])OCC[N+](C)(C)C
- acetyl-CoA [acetyl-CoA(4−)]: CHEBI:57288; formula C23H34N7O17P3S, charge -4; SMILES CC(=O)SCCNC(=O)CCNC(=O)[C@H](O)C(C)(C)COP(=O)([O-])OP(=O)([O-])OC[C@H]1O[C@@H](n2cnc3c(N)ncnc32)[C@H](O)[C@@H]1OP(=O)([O-])[O-]
Right side:
- 1-hexadecanoyl-2-acetyl-sn-glycero-3-phosphocholine [1-palmitoyl-2-acetyl-sn-glycero-3-phosphocholine]: CHEBI:75219; formula C26H52NO8P, charge 0; SMILES CCCCCCCCCCCCCCCC(=O)OC[C@H](COP(=O)([O-])OCC[N+](C)(C)C)OC(C)=O
- CoA [coenzyme A(4−)]: CHEBI:57287; formula C21H32N7O16P3S, charge -4; SMILES CC(C)(COP(=O)([O-])OP(=O)([O-])OC[C@H]1O[C@@H](n2cnc3c(N)ncnc32)[C@H](O)[C@@H]1OP(=O)([O-])[O-])[C@@H](O)C(=O)NCCC(=O)NCCS
Reaction SMILES (left to right): CCCCCCCCCCCCCCCC(=O)OC[C@@H](O)COP(=O)([O-])OCC[N+](C)(C)C.CC(=O)SCCNC(=O)CCNC(=O)[C@H](O)C(C)(C)COP(=O)([O-])OP(=O)([O-])OC[C@H]1O[C@@H](N2C=NC3=C2N=CN=C3N)[C@H](O)[C@@H]1OP(=O)([O-])[O-]>>CCCCCCCCCCCCCCCC(=O)OC[C@H](COP(=O)([O-])OCC[N+](C)(C)C)OC(C)=O.CC(C)(COP(=O)([O-])OP(=O)([O-])OC[C@H]1O[C@@H](N2C=NC3=C2N=CN=C3N)[C@H](O)[C@@H]1OP(=O)([O-])[O-])[C@@H](O)C(=O)NCCC(=O)NCCS
Status: approved, chemically balanced.
Gene Ontology function: GO:0047184 1-acylglycerophosphocholine O-acyltransferase activity
Specific form of: a 1-acyl-sn-glycero-3-phosphocholine + an acyl-CoA = a 1,2-diacyl-sn-glycero-3-phosphocholine + CoA (RHEA:12937)

Enzymes curated in Swiss-Prot (8 proteins, 4 organisms):
- Mus musculus (Mouse): Lpcat1, Lysophosphatidylcholine acyltransferase 1 (Q3TFD2; physiological direction left-to-right; experimental; PMID:18285344); Lpcat2, Lysophosphatidylcholine acyltransferase 2 (Q8BYI6; physiological direction left-to-right; experimental; PMID:17182612)
- Danio rerio (Zebrafish) (Brachydanio rerio): lpcat1, Lysophosphatidylcholine acyltransferase 1 (Q1LWG4; physiological direction left-to-right; by similarity); lpcat2, Lysophosphatidylcholine acyltransferase 2 (Q502J0; physiological direction left-to-right; by similarity)
- Homo sapiens (Human): LPCAT2, Lysophosphatidylcholine acyltransferase 2 (Q7L5N7; physiological direction left-to-right; by similarity); LPCAT1, Lysophosphatidylcholine acyltransferase 1 (Q8NF37; physiological direction left-to-right; by similarity)
- Rattus norvegicus (Rat): Lpcat2, Lysophosphatidylcholine acyltransferase 2 (P0C1Q3; physiological direction left-to-right; by similarity); Lpcat1, Lysophosphatidylcholine acyltransferase 1 (Q1HAQ0; physiological direction left-to-right; by similarity)

Literature: PMID:17182612, PMID:18285344
